Saccharomyces cerevisiae S288C: enzymatic reactions outside pathways, EC 5.6

Source: YeastCyc

Reactions:
- ATP + H2O + a supercoiled duplex DNA => ADP + phosphate + H+ + 2 single stranded DNA (EC 5.6.2.4; RXN-11135)
   enzyme: DNA 3'-5' helicase, gene not recorded (protein CPX-297)
   enzyme: dna HeliCaSe, encoded by HCS1 (YKL017C)
- wound RNA + ATP + H2O => an unwound RNA + ADP + phosphate + H+ (EC 5.6.2; RXN-11109)
   enzyme: RNA-dependent ATPase, encoded by RRP3 (YHR065C), ROK1 (YGL171W), DBP3 (YGL078C), HCA4 (YJL033W)
   enzyme: putative RNA helicase, encoded by SLH1 (YGR271W)
   enzyme: DEAD-box RNA helicase, encoded by PRP5 (YBR237W)
   enzyme: putative DNA/RNA helicase, gene not recorded (protein CPX-1316)
   enzyme: ATP-dependent DNA/RNA helicase, encoded by DBP9 (YLR276C)
   enzyme: DEAH-box RNA helicase, encoded by PRP16 (YKR086W), DHR2 (YKL078W)
   enzyme: Mitochondrial RNA Helicase, encoded by MRH4 (YGL064C)
- ATP + H2O + a supercoiled duplex DNA => ADP + phosphate + 2 single stranded DNA (EC 5.6.2.3; RXN0-4261)
   enzyme: putative helicase, encoded by YLR419W
   enzyme: TFIIH/NER complex ATPase/helicase subunit, gene not recorded (protein CPX-1659)
- a double stranded DNA + ATP => a negatively supercoiled DNA + ADP + phosphate (EC 5.6.2.2; 5.99.1.3-RXN)
   enzyme: TOPoisomerase, encoded by TOP2 (YNL088W)
- a negatively supercoiled DNA <=> a relaxed DNA (EC 5.6.2.1; 5.99.1.2-RXN)
   enzyme: TOPoisomerase, encoded by TOP1 (YOL006C)
- a kinesin-microtubules complex + ATP + H2O => a kinesin-microtubules complex + ADP + phosphate + H+ (EC 5.6.1.3; 3.6.4.4-RXN)
   enzyme: KInesin related Protein, encoded by KIP2 (YPL155C), KIP3 (YGL216W)
   enzyme: kinesin ATPase, encoded by KIP1 (YBL063W)
